hsa-miR-6840-5p
Homo sapiens, miRTarBase

Content: experimentally tested microRNA to target interactions; genes are those of the organism named

Weak evidence from HITS-CLIP, PMID 19536157 (1):
- CACNA1E (calcium voltage-gated channel subunit alpha1 E)

Weak evidence from HITS-CLIP, PMID 23313552 (1):
UACA

Weak evidence from HITS-CLIP, PMID 23824327 (8):
- MGRN1 (mahogunin ring finger 1)
- FANCA (FA complementation group A)
- CASTOR2 (cytosolic arginine sensor for mTORC1 subunit 2)
- PITX1 (paired like homeodomain 1)
- KLF2 (KLF transcription factor 2)
- RBM23 (RNA binding motif protein 23)
- FBXL18 (F-box and leucine rich repeat protein 18)
- YY1 (YY1 transcription factor)

Weak evidence from HITS-CLIP, PMID 24906430 (2):
IL1RAPL1 VAV3

Weak evidence from PAR-CLIP, PMID 20371350 (1):
- ICAM5 (intercellular adhesion molecule 5)

Weak evidence from PAR-CLIP, PMID 22012620 (2):
- PFKFB3 (6-phosphofructo-2-kinase/fructose-2,6-biphosphatase 3)
- SLC66A2 (solute carrier family 66 member 2)

Weak evidence from PAR-CLIP, PMID 22291592 (1):
ENPP1

Weak evidence from PAR-CLIP, PMID 23592263 (3):
- ANK1 (ankyrin 1)
- GPRIN1 (G protein regulated inducer of neurite outgrowth 1)
- NXN (nucleoredoxin)

Weak evidence from PAR-CLIP, PMID 26701625 (1):
PPP1R14B
